# C1-set domain containing
Organism: Homo sapiens
Source: HGNC, mainclass

Members (42):
1. AZGP1, B2M, CD1A, CD1B, CD1C, CD1D, CD1E, FCGRT, HFE, HHLA2, HLA-A, HLA-B, HLA-C, HLA-DMA, HLA-DMB, HLA-DOA, HLA-DOB, HLA-DPA1, HLA-DPB1, HLA-DQA1, HLA-DQA2, HLA-DQB1, HLA-DQB2, HLA-DRA, HLA-DRB1, HLA-DRB3, HLA-DRB4, HLA-DRB5, HLA-E, HLA-F, HLA-G, IGLL1, IGLL5, MICA, MICB, MR1, NCR3LG1, SIRPA, SIRPB1, SIRPG, TAPBP, TAPBPL